MNXR155768: UDP-galactose-dependent DGDG synthase(14:0/16:0)

Reaction: Digalactosyl-diacylglycerol(14:0/16:0) (MNXM1092838) + UDP (MNXM1102128) = 1,2-Diacyl-3-O-galactosyl-sn-glycerol(14:0/16:0) (MNXM1093362) + UDP-alpha-D-galactose (MNXM1104754)
Not balanced or not checked.
Compounds:
- Digalactosyl-diacylglycerol(14:0/16:0) (MNXM1092838; biggM:dgdg140160)
- UDP (MNXM1102128; chebi:58223), C9H11N2O12P2, charge -3, SMILES O=C1C=CN([C@@H]2O[C@H](COP(=O)([O-])OP(=O)([O-])[O-])[C@@H](O)[C@H]2O)C(=O)N1
- 1,2-Diacyl-3-O-galactosyl-sn-glycerol(14:0/16:0) (MNXM1093362; biggM:mgdg140160)
- UDP-alpha-D-galactose (MNXM1104754; chebi:66914), C15H22N2O17P2, charge -2, SMILES O=C1C=CN([C@@H]2O[C@H](COP(=O)([O-])OP(=O)([O-])O[C@H]3O[C@H](CO)[C@H](O)[C@H](O)[C@H]3O)[C@@H](O)[C@H]2O)C(=O)N1

The same reaction in each source database:
- BiGG DGDGS_MYRS_PALM_c (UDP-galactose-dependent DGDG synthase(14:0/16:0)): H+ + UDP C9H11N2O12P2 + Digalactosyl-diacylglycerol(14:0/16:0) = UDPgalactose + 1,2-Diacyl-3-O-galactosyl-sn-glycerol(14:0/16:0)
